EC 2.3.1.39: [acyl-carrier-protein] S-malonyltransferase (BRENDA) (part 2 of 4)
Reaction: malonyl-CoA + an [acyl-carrier protein] = CoA + a malonyl-[acyl-carrier protein]
Variants in Streptomyces coelicolor: A197D (site-directed mutagenesis, reduced activity compared to the wild-type enzyme) [Koppisch 2003]; F200A (site-directed mutagenesis, highly reduced activity compared to the wild-type enzyme) [Koppisch 2003]; F200S (site-directed mutagenesis, highly reduced activity compared to the wild-type enzyme) [Koppisch 2003]; F200Y (site-directed mutagenesis, reduced activity compared to the wild-type enzyme) [Koppisch 2003]; G198A (site-directed mutagenesis, reduced activity compared to the wild-type enzyme) [Koppisch 2003]; G198Y (site-directed mutagenesis, highly reduced activity compared to the wild-type enzyme) [Koppisch 2003]; M126I (site-directed mutagenesis, highly reduced activity compared to the wild-type enzyme) [Koppisch 2003]; M137L (site-directed mutagenesis, highly reduced activity compared to the wild-type enzyme) [Koppisch 2003]; Q9A (site-directed mutagenesis, highly reduced activity compared to the wild-type enzyme) [Koppisch 2003]; R122A (site-directed mutagenesis, highly reduced activity compared to the wild-type enzyme) [Koppisch 2003]; R122K (site-directed mutagenesis, highly reduced activity compared to the wild-type enzyme) [Koppisch 2003]; T57V (site-directed mutagenesis, highly reduced activity compared to the wild-type enzyme) [Koppisch 2003]; V98Q (site-directed mutagenesis, reduced activity compared to the wild-type enzyme) [Koppisch 2003]
Subunits in Streptomyces coelicolor: acyl carrier protein of fatty acid synthase interacts with malonyl-CoA-ACP-transacylase through the negatively charged helix II of acyl carrier protein. The affinity of polyketide synthase acyl carrier protein for malonyl-CoA-ACP-transacylase is lower than the affinity of the fatty acid synthase acyl carrier protein, and polyketide synthase acyl carrier protein may bind to malonyl-CoA-ACP-transacylase in a different manner [Arthur 2009]
Molecular weight in Streptomyces coelicolor: 34110 Da (electrospray mass spectrometry, hexahistidine-tagged fusion protein) [Szafranska 2002]
pH optimum in Streptomyces coelicolor: 6.5 (assay at) [Szafranska 2002]; 7.3 (assay at) [Dreier 2001]; 6.8 (assay at) [Koppisch 2003]
Temperature optimum in Streptomyces coelicolor: 30 °C (assay at) [Szafranska 2002]; 25 °C (assay at) [Dreier 2001]
Stability in Streptomyces coelicolor: enzyme labile during chromatography [Szafranska 2002]
Crystal structure in Streptomyces coelicolor: recombinant purified enzyme, 3 mg/ml protein in 10 mM Tris-HCl, pH 7.4, 1 mM 2-mercaptoethanol, hanging drop vapoir diffusion method, 3 days, room temperature, soaking of crystals in 30% PEG 4000, 100 mM sodium acetate, pH 4.8, 200 mM ammonium acetate, and 20% glycerol for cryoprotection, X-ray diffraction structure determination and analysis at 2.0 A resolution, macromolecular docking simulation with K47A/K190A/R287A/K293A mutant actinorhodin ACP structure, overview [Keatinge-Clay 2003]
Cloning in Streptomyces coelicolor: expressed in Escherichia coli as a hexahistidine-tagged fusion protein [Szafranska 2002]; expression of five mutants in Escherichia coli [Dreier 2001]; expression of wild-type and mutant enzymes in Escherichia coli strain BL21(DE3) [Koppisch 2003]; expression in Escherichia coli strain BL21(DE3) [Kumar 2003]; gene fabD, expression of His-tagged enzyme in Escherichia coli strain BL21 [Keatinge-Clay 2003]
Purification in Streptomyces coelicolor: of the hexahistidine-tagged fusion protein, using Ni(II) affinity chromatography, column chromatography on Q-Sepharose, phenyl Superose and Mono-Q [Szafranska 2002]; recombinant wild-type and mutant enzymes from Escherichia coli strain Bl21(DE3) [Koppisch 2003]; recombinant His-tagged enzyme from Escherichia coli strain BL21 by nickel affinity chromatography to homogeneity [Keatinge-Clay 2003]
Application in Streptomyces coelicolor: biotechnology (the enzyme is active as part of a recombinant engineered modular enzyme complex system for modified and designed polyketid synthesis, overview) [Kumar 2003]
Names used in Streptomyces coelicolor: malonyl-CoA:acyl carrier protein transacylase [Koppisch 2003, Zhang 2012]; MAT [Koppisch 2003, Kumar 2003, Keatinge-Clay 2003]; malonyl-CoA:ACP transacylase [Kumar 2003, Keatinge-Clay 2003]; FabD [Zhang 2012]; MCT [Zhang 2012]

Protein in Mycobacterium tuberculosis: studied in [Kremer 2001, Huang 2006, Gurvitz 2009]; fabD (P9WNG5) [Ghadbane 2007, Li 2007]
Substrates and products in Mycobacterium tuberculosis: malonyl-CoA + acyl-carrier protein -> CoA + malonyl-[acyl-carrier protein] (holo-acyl-carrier-protein from Mycobacterium tuberculosis constitutes the preferred substrate for the enzyme, however the enzyme uses both E. coli holo-acyl-carrier-protein and Mycobacterium tuberculosis holo-acyl-carrier-protein as substrates for transacylation in vivo and in vitro) [Kremer 2001]; malonyl-CoA + acyl-carrier protein -> CoA + malonyl-acyl-carrier protein [Li 2007]
Inhibitors (-) in Mycobacterium tuberculosis: CaCl2 (1 mM, 17% inhibition) [Huang 2006]; EDTA (63% inhibition at 1 mM, complete inhibition at 10 mM) [Huang 2006]; MgCl2 (1 mM, 34% inhibition) [Huang 2006]; MnCl2 (1 mM, 7% inhibition) [Huang 2006]; NiSO4 (1 mM, 12% inhibition) [Huang 2006]
KM in Mycobacterium tuberculosis: 0.0126 mM for malonyl-CoA (recombinant enzyme) [Kremer 2001]; 0.0141 mM for holo-acyl-carrier protein (holo-acyl-carrier protein from Mycobacterium tuberculosis) [Kremer 2001]; 0.0167 mM for malonyl-CoA (wild-type enzyme, Vmax (RFU/min): 123) [Li 2007]; 0.0175 mM for malonyl-CoA (mutant N155A, Vmax (RFU/min): 63.06) [Li 2007]; 0.0191 mM for malonyl-CoA (mutant H90A, Vmax (RFU/min): 39.65) [Li 2007]
Localisation in Mycobacterium tuberculosis: mitochondrion [Gurvitz 2009]
Variants in Mycobacterium tuberculosis: H90A (Km only slightly increased compared to wild-type but Vmax strongly decreased compared to wild-type) [Li 2007]; H90A/N155A (lowest enzymatic activity) [Li 2007]; N155A (Km only slightly increased compared to wild-type but Vmax strongly decreased compared to wild-type) [Li 2007]; expression in Saccharomyces cerevisiae mutant lacking the corresponding mitochondrial malonyl-CoA transerase Mctp1 allows the mutant to recover its ability to respire on glycerol and synthesize lipoic acid [Gurvitz 2009]
Subunits in Mycobacterium tuberculosis: monomer (crystal structure) [Li 2007]
Molecular weight in Mycobacterium tuberculosis: 30700 Da (calculated from amino acid sequence, consistent with the observed molecular mass of approximately 33000 Da for the enzyme containing the 6-His N-terminal extension) [Kremer 2001]; 26000 Da (MALDI-TOF) [Huang 2006]; 30000 Da [Li 2007]
pH optimum in Mycobacterium tuberculosis: 6.8 (assay at) [Kremer 2001, Li 2007]
Temperature optimum in Mycobacterium tuberculosis: 25 °C (assay at) [Kremer 2001]; 37 °C (assay at) [Li 2007]
Crystal structure in Mycobacterium tuberculosis: crystal structure of Mycobacterium tuberculosis MCAT (mtFabD) is determined to 3.0 A resolution by multi-wavelength anomalous dispersion. Phasing is facilitated by Ni2+ ions bound to the 20-residue N-terminal affinity tag, which packed between the two independent copies of mtFabD [Ghadbane 2007]; crystal structure of MCAT is determined to 2.3 A [Li 2007]
Cloning in Mycobacterium tuberculosis: a hexa-histidine-tagged enzyme overexpressed in Escherichia coli [Kremer 2001]; fabd2 is inserted into a bacterial expression vector pET28a resulting in a 6' histidine-tag fabd2 fusion gene construction [Huang 2006]; expressed in Escherichia coli as a His-tagged fusion protein [Ghadbane 2007]; expressed as a His-tagged fusion protein [Li 2007]; expression in Saccharomyces cerevisiae mutant lacking the corresponding mitochondrial malonyl-CoA transerase Mctp1 [Gurvitz 2009]
Purification in Mycobacterium tuberculosis: Ni2+-chelate chromatography [Kremer 2001]; using Ni-NTA chromatography, ion-exchange chromatography and gel filtration [Li 2007]
Names used in Mycobacterium tuberculosis: FabD2 [Huang 2006]; malonyl-CoA:AcpM transacylase [Huang 2006]; malonyl-CoA acyl carrier protein transacylase [Ghadbane 2007]; MCAT [Ghadbane 2007, Li 2007]; mtFabD [Ghadbane 2007]; malonyl CoA-acyl carrier protein transacylase [Li 2007]

Protein in Homo sapiens: studied in [Zhang 2005, Paiva 2019, Li 2020]; FASN (P49327) [Paiva 2018]; MCAT (Q8IVS2) [Zhang 2017]
Natural substrates and products in Homo sapiens: malonyl-CoA + [acyl-carrier protein] -> CoA + malonyl-[acyl-carrier protein] (absolutely specific for the substrates, type II [acyl-carrier protein]) [Zhang 2005]; enzyme is part of the malonyl-CoA-dependent type II fatty acid synthase complex in mitochondria [Zhang 2005]; acetyl-CoA + an [acyl-carrier protein] -> CoA + an acetyl-[acyl-carrier protein] [Paiva 2018, Paiva 2019]; malonyl-CoA + an [acyl-carrier protein] -> CoA + a malonyl-[acyl-carrier protein] [Paiva 2018, Paiva 2019, Li 2020, Zhang 2017]
Substrates and products in Homo sapiens: malonyl-CoA + [acyl-carrier protein] -> CoA + malonyl-[acyl-carrier protein] (absolutely specific for the substrates, recombinant type II [acyl-carrier protein] lacking the N-terminal 68 amino acid residues from human, or recombinant ACP-A from Bacillus subtilis) [Zhang 2005]
Specific activity in Homo sapiens: 0.1 µmol/min/mg (recombinant enzyme with recombinant ACP-A from Bacillus subtilis) [Zhang 2005]; 0.14 µmol/min/mg (recombinant enzyme with recombinant human mitochondrial [acyl-carrier protein] lacking the first 68 amino acid residues) [Zhang 2005]
Function in Homo sapiens: malfunction (disease variants of the enzyme lead to a structurally unstable protein with significantly reduced intracellular expression) [Li 2020]; physiological function (the enzyme plays an essential role in mitochondrial function and maintenance of retinal ganglion cell axons) [Li 2020]; physiological function (the key enzyme of mitochondrial fatty acid synthesis contributes to insulin resistance) [Zhang 2017]
Expression in Homo sapiens: up-regulated (the enzyme protein level is increased about 2.7fold in lymphocytes of umbilical cord blood from gestational diabetes mellitus patients compared with those in healthy pregnant women) [Zhang 2017]
Localisation in Homo sapiens: mitochondrion (enzyme is part of the malonyl-CoA-dependent type II fatty acid synthase complex in mitochondria, and contains a mitochondrial targeting sequence) [Zhang 2005]; mitochondrion [Li 2020, Zhang 2017]
Source tissue in Homo sapiens: retinal ganglion cell [Li 2020]; blood (umbilical cord vein blood) [Zhang 2017]
Variants in Homo sapiens: R606A (the mutation severely impairs the malonyl transfer reaction, while leading to a kinetic improvement of the transferase activity for acetyl-CoA) [Paiva 2018]; R606A (the mutation reduces the malonyl transacylase activity and, on the other hand, renders better transferase activity concerning the acetyl moiety) [Paiva 2019]; L81R (the mutation is responsible for autosomal recessive optic neuropathy) [Li 2020]; L81R/R212W (the mutation is responsible for autosomal recessive optic neuropathy) [Li 2020]; R212W (the mutation is responsible for autosomal recessive optic neuropathy) [Li 2020]
pH optimum in Homo sapiens: 6.8 (assay at) [Zhang 2005]
Temperature optimum in Homo sapiens: 20 °C (assay at) [Zhang 2005]
Cloning in Homo sapiens: DNA and amino acid sequence determination and analysis, phylogenetic tree, expression as GFP-fusion protein containing the mitochondrial targeting sequence in mitochondria of HeLa cells, expression of truncated enzyme forms lacking the first 21 or 59 amino acid residues, respectively, in Escherichia coli strain BL21(DE3) as soluble enzymes, or in Spodoptera frugiperda Sf9 cells via baculovirus infection system [Zhang 2005]; expressed in HEK-239T, COS7 and Hela cells [Li 2020]
Purification in Homo sapiens: recombinant truncated enzyme forms from Sf9 insect cells [Zhang 2005]
Names used in Homo sapiens: FAS [Paiva 2018, Paiva 2019]; fatty acid synthase [Paiva 2018, Paiva 2019]; MAT (malonyl-acetyl transferase domain of fatty acid synthase) [Paiva 2018, Paiva 2019]; malonyl-CoA-acyl carrier protein transacylase [Li 2020, Zhang 2017]; MCAT [Li 2020, Zhang 2017]

Protein in Glycine max: soy bean, strain AMSOY71 [Guerra 1986]
Substrates and products in Glycine max: malonyl-CoA + acyl-carrier protein -> CoA + malonyl-[acyl-carrier protein] (both isozymes may not be completely specific for malonyl-CoA as the substrate) [Guerra 1986]; malonyl-CoA + acyl-carrier protein -> CoA + malonyl-[acyl-carrier protein] (acetyl-CoA cannot replace malonyl-CoA) [Guerra 1986]; malonyl-CoA + acyl-carrier protein -> CoA + malonyl-[acyl-carrier protein] (via stable covalent malonyl-enzyme intermediate) [Guerra 1986]
Activators (+) in Glycine max: 2-mercaptoethanol (activation) [Guerra 1986]; malonate (at 0.1 mM, MCT1 is doubled in activity and MCT2 is 30-40% than control) [Guerra 1986]
Inhibitors (-) in Glycine max: acetoacetyl-CoA (inhibition of both isozymes at 0.02 mM and at 0.1 mM) [Guerra 1986]; CoA (not inhibitory) [Guerra 1986]; diethyldicarbonate (inhibits MCT1 but not MCT2 at 1 mM) [Guerra 1986]; malonyl-CoA (inhibition of MCT1 at 0.01 mM and inhibition of both isozymes at 0.02 mM and 0.04 mM; inhibits both MCT1 and MCT2) [Guerra 1986]; methylmalonyl-CoA (inhibition of MCT1 at 0.1 mM) [Guerra 1986]; N-ethylmaleimide (1 mM, isozyme MCT2: 40% loss of activity of isozyme MCT2, no effect on isozyme MCT1, both, MCT1 and MCT2, are inactivated at 10 mM) [Guerra 1986]; phenylmethanesulfonyl fluoride (not inhibitory) [Guerra 1986]; propionyl-CoA (inhibition of both isozymes at 0.1 mM) [Guerra 1986]; reduced CoA (inhibition of both isozymes at 0.1 mM) [Guerra 1986]; succinyl-CoA (inhibition of MCT2 at 0.02 mM and inhibition of both isozymes at 0.1 mM) [Guerra 1986]
KM in Glycine max: 0.0094 mM for malonyl CoA [Guerra 1986]; 0.015 mM for malonyl CoA [Guerra 1986]
Specific activity in Glycine max: 0.32 µmol/min/mg (isozyme MCT1) [Guerra 1986]; 1 µmol/min/mg (isozyme MCT2) [Guerra 1986]
Source tissue in Glycine max: leaf (isozymes 1 and 2) [Guerra 1986]; seed (isozyme 1 is predominant) [Guerra 1986]
Molecular weight in Glycine max: 43000 Da (HPLC-gel permeation chromatography, 2 isozymic forms HPLC analysis) [Guerra 1986]
pH optimum in Glycine max: 7.5-8.5 [Guerra 1986]; 8.5 [Guerra 1986]
pH range in Glycine max: 7.5-8.5 (maximal activity) [Guerra 1986]
Temperature optimum in Glycine max: 20 °C (assay at) [Guerra 1986]
Thermal stability in Glycine max: 50 °C (isozyme MCT1: 50% loss of activity after 5 min and 60% loss of activity after 10 min, isozyme MCT2: 30% increase of activity after 10 min) [Guerra 1986]
Stability in Glycine max: freezing leads to 20% loss of isozyme MCT1-activity [Guerra 1986]; glycerol, 20% v/v, stabilizes isozyme MCT1 [Guerra 1986]
Storage in Glycine max: -80°C, stable in the presence of glycerol [Guerra 1986]
Purification in Glycine max: of 2 isozymes MCT1 and MCT2, using salt fractionation, ion-exchange chromatography, and chromatofocusing [Guerra 1986]

Protein in Plasmodium falciparum: studied in [Prigge 2003, Misra 2009]
Reaction and mechanism in Plasmodium falciparum: malonyl-CoA + an [acyl-carrier protein] = CoA + a malonyl-[acyl-carrier protein] (the catalytic malonyl transferase activity is intrinsic to an individual acyl carrier protein. An arginine/lysine in loop II and an arginine/glutamine in helix III are the catalytic residues for transferase function. The hydrogen bonding properties of these residues are indespensible for the transferase reaction) [Misra 2009]
Natural substrates and products in Plasmodium falciparum: enzyme is part of the malonyl-CoA-dependent type II fatty acid synthase complex in mitochondria, reaction sequence of the involved enzymes, overview [Prigge 2003]
Substrates and products in Plasmodium falciparum: malonyl-CoA + [acyl-carrier protein] -> CoA + malonyl-[acyl-carrier protein] (type II [acyl-carrier protein] from Plasmodium falsiparum) [Prigge 2003]; the beta-ketoacyl ACP synthase also catalyzes the reaction with low activity, overview, no activity with a recombinant type II [acyl-carrier protein] from Plasmodium falsiparum containing an N-terminal apicoplast transit peptide [Prigge 2003]; malonyl-CoA + acyl-carrier protein -> CoA + malonyl-[acyl-carrier protein] [Misra 2009]
KM in Plasmodium falciparum: 0.02 mM for malonyl-CoA (acyl carrier protein mutant E20A, pH 7.5, 25°C) [Misra 2009]; 0.033 mM for malonyl-CoA (acyl carrier protein mutant Q67R, pH 7.5, 25°C) [Misra 2009]; 0.034 mM for malonyl-CoA (acyl carrier protein mutant T65A, pH 7.5, 25°C) [Misra 2009]
kcat in Plasmodium falciparum: 0.00027 s-1 for malonyl-CoA (acyl carrier protein mutant E20A, pH 7.5, 25°C) [Misra 2009]; 0.00032 s-1 for malonyl-CoA (acyl carrier protein mutant T65A, pH 7.5, 25°C) [Misra 2009]; 0.0011 s-1 for malonyl-CoA (acyl carrier protein mutant Q67R, pH 7.5, 25°C) [Misra 2009]
kcat/KM in Plasmodium falciparum: 0.0092 mM-1 s-1 for malonyl-CoA (acyl carrier protein mutant T65A, pH 7.5, 25°C) [Misra 2009]; 0.013 mM-1 s-1 for malonyl-CoA (acyl carrier protein mutant E20A, pH 7.5, 25°C) [Misra 2009]; 0.033 mM-1 s-1 for malonyl-CoA (acyl carrier protein mutant Q67R, pH 7.5, 25°C) [Misra 2009]
Variants in Plasmodium falciparum: E20A (mutant retains activity) [Misra 2009]; K62A (complete loss of the malonyl transferase activities) [Misra 2009]; Q67A (complete loss of the malonyl transferase activities) [Misra 2009]; Q67G (complete loss of the malonyl transferase activities) [Misra 2009]; Q67R (increase in the malonyl transferase activities) [Misra 2009]; T65A (mutant retains activity) [Misra 2009]
pH optimum in Plasmodium falciparum: 7.2 (assay at) [Prigge 2003]
Temperature optimum in Plasmodium falciparum: 37 °C (assay at) [Prigge 2003]
Cloning in Plasmodium falciparum: DNA and amino acid sequence determination and analysis, expression in Escherichia coli strain BL21(DE3) [Prigge 2003]
Purification in Plasmodium falciparum: recombinant enzyme from Escherichia coli by amylose affinity chromatography and gel filtration [Prigge 2003]
Names used in Plasmodium falciparum: malonyl-coenzyme A:ACP transacylase [Prigge 2003]; MCAT [Prigge 2003]

Protein in Persea americana: avocado [Caughey 1982]
Natural substrates and products in Persea americana: malonyl-CoA + acyl-carrier protein -> CoA + malonyl-acyl-carrier protein (the enzyme is a component of the fatty acid synthetase system) [Caughey 1982]
Substrates and products in Persea americana: malonyl-CoA + acyl-carrier protein -> CoA + malonyl-[acyl-carrier protein] (via stable covalent malonyl-enzyme intermediate) [Caughey 1982]; malonyl-CoA + pantetheine -> malonyl-pantetheine + CoA [Caughey 1982]
Inhibitors (-) in Persea americana: inhibition of the enzyme by thiol-alkylating reagents [Caughey 1982]
KM in Persea americana: 0.00134 mM for pantetheine [Caughey 1982]; 0.00326 mM for malonyl-CoA [Caughey 1982]; 0.042 mM for acyl-carrier protein [Caughey 1982]
Specific activity in Persea americana: 9.59 µmol/min/mg [Caughey 1982]
Localisation in Persea americana: plastid (from the mesocarp) [Caughey 1982]
Source tissue in Persea americana: mesocarp (mesocarp) [Caughey 1982]
Molecular weight in Persea americana: 40500 Da (gel filtration, elution from Sephadex G-100) [Caughey 1982]
pH optimum in Persea americana: 7 [Caughey 1982]; 8.3 [Caughey 1982]
pH range in Persea americana: 6.2-9.8 (about half-maximal activity at pH 6.2, about 65% of maximal activity at pH 9.8) [Caughey 1982]
Temperature optimum in Persea americana: 30 °C (assay at) [Caughey 1982]
Stability in Persea americana: dithiothreitol stabilizes [Caughey 1982]; EDTA stabilizes [Caughey 1982]; glycerol, 15% v/v, stabilizes [Caughey 1982]
Storage in Persea americana: -20°C, potassium-phosphate buffer, pH: 7.0, 1 mM dithiothreitol, 0.5 mM EDTA, 15% v/v glycerol [Caughey 1982]
Purification in Persea americana: ammonium sulfate fractionation and column chromatography on DEAE-cellulose [Caughey 1982]

Protein in Arabidopsis thaliana: ecotype Columbia-0 [Jung 2019]
Natural substrates and products in Arabidopsis thaliana: malonyl-CoA + an [acyl-carrier protein] -> CoA + a malonyl-[acyl-carrier protein] [Jung 2019]
Function in Arabidopsis thaliana: malfunction (enzyme mutants exhibit an embryo-lethal phenotype because of the arrest of embryo development at the globular stage) [Jung 2019]; physiological function (the enzyme essential for cell division and its overexpression increases storage oil content) [Jung 2019]
Localisation in Arabidopsis thaliana: chloroplast [Jung 2019]; mitochondrion [Jung 2019]; plastid [Jung 2019]
Source tissue in Arabidopsis thaliana: apical meristem [Jung 2019]; embryo [Jung 2019]; flower [Jung 2019]; flower bud [Jung 2019]; hydathode [Jung 2019]; leaf [Jung 2019]; root [Jung 2019]; seedling [Jung 2019]; shoot [Jung 2019]; silique [Jung 2019]; stem [Jung 2019]
Cloning in Arabidopsis thaliana: expressed in Nicotiana benthamiana leaf protoplasts [Jung 2019]
Names used in Arabidopsis thaliana: malonyl CoA-ACP malonyltransferase [Jung 2019]; MCAMT [Jung 2019]

Protein in Rattus norvegicus: malonyl transferase domain of EC 2.3.1.85 [Rangan 1997a, Rangan 1997b]
Substrates and products in Rattus norvegicus: malonyl-CoA + pantetheine -> malonyl-pantetheine + CoA (reaction catalysed by the malonyl transferase domain of EC 2.3.1.85) [Rangan 1997a, Rangan 1997b]
KM in Rattus norvegicus: 0.0013 mM for malonyl-CoA (R606K mutant) [Rangan 1997a]; 0.0019 mM for malonyl-CoA (wild-type) [Rangan 1997a]; 0.0162 mM for malonyl-CoA (R606A mutant) [Rangan 1997a]
kcat in Rattus norvegicus: 0.01 s-1 for malonyl CoA (R606A mutant) [Rangan 1997a]; 0.12 s-1 for malonyl CoA (R606K mutant) [Rangan 1997a]; 1.2 s-1 for malonyl CoA (wild-type) [Rangan 1997a]
Specific activity in Rattus norvegicus: 0.015 µmol/min/mg (R606A mutant) [Rangan 1997a]; 0.154 µmol/min/mg (R606K mutant) [Rangan 1997a]; 1.61 µmol/min/mg (wild-type) [Rangan 1997a]
Subunits in Rattus norvegicus: monomer (malonyl transferase domain of EC 2.3.1.85, gel filtration) [Rangan 1997b]
Molecular weight in Rattus norvegicus: 42000 Da (mutant proteins R606A and R606K, Western analysis) [Rangan 1997a]
Cloning in Rattus norvegicus: expression of mutant proteins R606A and R606K in Escherichia coli [Rangan 1997a]; expression in Escherichia coli of cDNAs of various lengths encoding the second domain of EC 2.3.1.85. Expression of a shortened transacylase, consisting of EC 2.3.1.85 residues 488-809 in Spodoptera frugiperda [Rangan 1997b]
Purification in Rattus norvegicus: of the mutants R606A und R606K [Rangan 1997a]; of cytosolic recombinant transacylase, resulting from the expression of DNA corresponding to residues 488-809 of EC 2.3.1.85 in Sf9 cells, purified with column chromatography on DE-53 anion exchanger, high-performance liquid chromatography on an Ultraspherogel SEC3000 and gel filtration [Rangan 1997b]
Renaturation in Rattus norvegicus: of the mutant proteins R606A and R606K [Rangan 1997a]; malonyl transferase domain of EC 2.3.1.85: refolding in vitro of the recombinant protein expressed in E. coli. A shortened transacylase, consisting of EC 2.3.1.85 residues 488-409 can be repeatedly denatured and renatured in vitro with reproducible high recovery and no loss in specific activity [Rangan 1997b]
Names used in Rattus norvegicus: in vertebrates, yeast and mycobacteria malonyl transferase activity is a domain of the multifunctional polypeptide chains of fatty acid synthase EC 2.3.1.85 and EC 2.3.1.86 [Rangan 1997a, Rangan 1997b]

Protein in Spinacia oleracea: spinach [Shimakata 1983, Stapleton 1984]
Reaction and mechanism in Spinacia oleracea: malonyl-CoA + an [acyl-carrier protein] = CoA + a malonyl-[acyl-carrier protein] (mechanism, kinetic studies) [Stapleton 1984]
Substrates and products in Spinacia oleracea: malonyl-CoA + acyl-carrier protein -> CoA + malonyl-[acyl-carrier protein] (via stable covalent malonyl-enzyme intermediate) [Shimakata 1983, Stapleton 1984]
Inhibitors (-) in Spinacia oleracea: arsenite [Shimakata 1983]; CoA (kinetics) [Stapleton 1984]
Ki in Spinacia oleracea: 0.023 mM for CoA (with respect to malonyl-CoA) [Stapleton 1984]; 0.03 mM for CoA (with respect to acyl carrier protein) [Stapleton 1984]
KM in Spinacia oleracea: 0.4 mM for acyl-carrier protein (sequential mechanism) [Stapleton 1984]; 0.5 mM for malonyl-CoA (sequential mechanism) [Stapleton 1984]; 1.3 mM for acyl-carrier protein (ping-pong mechanism) [Stapleton 1984]; 1.4 mM for malonyl-CoA (ping-pong mechanism) [Stapleton 1984]
Specific activity in Spinacia oleracea: 0.0683 µmol/min/mg (purified enzyme) [Stapleton 1984]
Source tissue in Spinacia oleracea: leaf [Stapleton 1984]
Molecular weight in Spinacia oleracea: 31000 Da (HPLC gel filtration) [Stapleton 1984]
pH optimum in Spinacia oleracea: 8 (higher activity in Tris buffer than in potassium phosphate buffer) [Stapleton 1984]
Temperature optimum in Spinacia oleracea: 25 °C (assay at) [Stapleton 1984]
Thermal stability in Spinacia oleracea: 80 °C (inactivation after 20 min) [Stapleton 1984]
Storage in Spinacia oleracea: -20°C, frozen in liquid nitrogen, several months [Stapleton 1984]
Purification in Spinacia oleracea: ammonium sulfate fractionation and DEAE-cellulose [Stapleton 1984]

References:
[Shimakata 1983] Shimakata, T.; Stumpf, P.K. The purification and function of acetyl coenzyme A:acyl carrier protein transacylase (1983), J. Biol. Chem., 258, 3592-3598.
[Caughey 1982] Caughey, I.; Kekwick, R.G.O. The characteristics of some components of the fatty acid synthetase system in the plastids from the mesocarp of avocado (Persea americana) fruit (1982), Eur. J. Biochem., 123, 553-561.
[Rangan 1997a] Rangan, V.S.; Smith, S. Alteration of the substrate specificity of the malonyl-CoA/acetyl-CoA:acyl carrier protein S-acyltransferase domain of the multifunctional fatty acid synthase by mutation of a single arginine residue (1997), J. Biol. Chem., 272, 11975-11978.
[Stapleton 1984] Stapleton, S.R.; Jaworski, J.G. Characterization and purification of malonyl-coenzyme A:[acyl-carrier protein] transacylases from spinach and Anabaena variabilis (1984), Biochim. Biophys. Acta, 794, 240-248.
[Guerra 1986] Guerra, D.J.; Ohlrogge, J.B. Partial purification and characterization of two forms of malonyl-coenzyme A:acyl carrier protein transacylase from soybean leaf tissue (1986), Arch. Biochem. Biophys., 246, 274-285.
[Szafranska 2002] Szafranska, A.E.; Hitchman, T.S.; Cox, R.J.; Crosby, J.; Simpson, T.J. Kinetic and mechanistic analysis of the malonyl CoA:ACP transacylase from Streptomyces coelicolor indicates a single catalytically competent serine nucleophile at the active site (2002), Biochemistry, 41, 1421-1427.
[Kremer 2001] Kremer, L.; Nampoothiri, K.M.; Lesjean, S.; Dover, L.G.; Graham, S.; Betts, J.; Brennan, P.J.; Minnikin, D.E.; Locht, C.; Besra, G.S. Biochemical characterization of acyl carrier protein (AcpM) and malonyl-CoA:AcpM transacylase (mtFabD), two major components of Mycobacterium tuberculosis fatty acid synthase II (2001), J. Biol. Chem., 276, 27967-27974.
[Dreier 2001] Dreier, J.; Li, Q.; Khosla, C. Malonyl-CoA:ACP transacylase from Streptomyces coelicolor has two alternative catalytically active nucleophiles (2001), Biochemistry, 40, 12407-12411.
[Rangan 1997b] Rangan, V.S.; Serre, L.; Witkowska, H.E.; Bari, A.; Smith, S. Characterization of the malonyl-/acetyltransacylase domain of the multifunctional animal fatty acid synthase by expression in Escherichia coli and refolding in vitro (1997), Protein Eng., 10, 561-566.
[Zhang 2005] Zhang, L.; Joshi, A.K.; Hofmann, J.; Schweizer, E.; Smith, S. Cloning, expression, and characterization of the human mitochondrial beta-ketoacyl synthase. Complementation of the yeast CEM1 knock-out strain (2005), J. Biol. Chem., 280, 12422-12429.
[Koppisch 2003] Koppisch, A.T.; Khosla, C. Structure-based mutagenesis of the malonyl-CoA:acyl carrier protein transacylase from Streptomyces coelicolor (2003), Biochemistry, 42, 11057-11064.
[Prigge 2003] Prigge, S.T.; He, X.; Gerena, L.; Waters, N.C.; Reynolds, K.A. The initiating steps of a type II fatty acid synthase in Plasmodium falciparum are catalyzed by pfACP, pfMCAT, and pfKASIII (2003), Biochemistry, 42, 1160-1169.
[Kumar 2003] Kumar, P.; Koppisch, A.T.; Cane, D.E.; Khosla, C. Enhancing the modularity of the modular polyketide synthases: transacylation in modular polyketide synthases catalyzed by malonyl-CoA:ACP transacylase (2003), J. Am. Chem. Soc., 125, 14307-14312.
[Keatinge-Clay 2003] Keatinge-Clay, A.T.; Shelat, A.A.; Savage, D.F.; Tsai, S.C.; Miercke, L.J.; O'Connell, J.D., 3rd; Khosla, C.; Stroud, R.M. Catalysis, specificity, and ACP docking site of Streptomyces coelicolor malonyl-CoA:ACP transacylase (2003), Structure, 11, 147-154.
[Huang 2006] Huang, Y.S.; Ge, J.; Zhang, H.M.; Lei, J.Q.; Zhang, X.L.; Wang, H.H. Purification and characterization of the Mycobacterium tuberculosis FabD2, a novel malonyl-CoA:AcpM transacylase of fatty acid synthase (2006), Protein Expr. Purif., 45, 393-399.
[Ghadbane 2007] Ghadbane, H.; Brown, A.K.; Kremer, L.; Besra, G.S.; Fuetterer, K. Structure of Mycobacterium tuberculosis mtFabD, a malonyl-CoA:acyl carrier protein transacylase (MCAT) (2007), Acta Crystallogr. Sect. F, F63, 831-835.
[Li 2007] Li, Z.; Huang, Y.; Ge, J.; Fan, H.; Zhou, X.; Li, S.; Bartlam, M.; Wang, H.; Rao, Z. The crystal structure of MCAT from Mycobacterium tuberculosis reveals three new catalytic models (2007), J. Mol. Biol., 371, 1075-1083.
[Arthur 2009] Arthur, C.J.; Williams, C.; Pottage, K.; Ploskon, E.; Findlow, S.C.; Burston, S.G.; Simpson, T.J.; Crump, M.P.; Crosby, J. Structure and malonyl CoA-ACP transacylase binding of Streptomyces coelicolor fatty acid synthase acyl carrier protein (2009), ACS Chem. Biol., 4, 625-636.
[Gurvitz 2009] Gurvitz, A. Physiological function of mycobacterial mtFabD, an essential malonyl-CoA:AcpM transacylase of type 2 fatty acid synthase FASII, in yeast mct1Delta Cells (2009), Comp. Funct. Genomics, 2009, 836172.
[Misra 2009] Misra, A.; Surolia, N.; Surolia, A Catalysis and mechanism of malonyl transferase activity in type II fatty acid biosynthesis acyl carrier proteins (2009), Mol. Biosyst., 5, 651-659.
[Zhang 2012] Zhang, X.; Agrawal, A.; San, K.Y. Improving fatty acid production in Escherichia coli through the overexpression of malonyl coA-acyl carrier protein transacylase (2012), Biotechnol. Prog., 28, 60-65.
[Paiva 2018] Paiva, P.; Sousa, S.; Ramos, M.; Fernandes, P. Understanding the catalytic machinery and the reaction pathway of the malonyl-acetyl transferase domain of human fatty acid synthase (2018), ACS Catal., 8, 4860-4872 .
[Paiva 2019] Paiva, P.; Sousa, S.; Fernandes, P.; Joao Ramos, M. Human Fatty Acid Synthase A Computational study of the transfer of the acyl moieties from mat to the ACP domain (2019), ChemCatChem, 11, 3853-3864 .
[Li 2020] Li, H.; Yuan, S.; Minegishi, Y.; Suga, A.; Yoshitake, K.; Sheng, X.; Ye, J.; Smith, S.; Bunkoczi, G.; Yamamoto, M.; Iwata, T. Novel mutations in malonyl-CoA-acyl carrier protein transacylase provoke autosomal recessive optic neuropathy (2020), Hum. Mol. Genet., 29, 444-458 .
[Zhang 2017] Zhang, Y.; Ye, J.; Fan, J. Regulation of malonyl-CoA-acyl carrier protein transacylase network in umbilical cord blood affected by intrauterine hyperglycemia (2017), Oncotarget, 8, 75254-75263 .
[Jung 2019] Jung, S.H.; Kim, R.J.; Kim, K.J.; Lee, D.H.; Suh, M.C. Plastidial and mitochondrial malonyl CoA-ACP malonyltransferase is essential for cell division and its overexpression increases storage oil content (2019), Plant Cell Physiol., 60, 1239-1249 .